MNXR116391: RXN-10469.c

Reaction: iodide (MNXM1371248) + H(+) (MNXM1) + H2O2 (MNXM732620) + 3-iodo-L-tyrosine residue (MNXM9156) = 3,5-diiodo-L-tyrosine residue (MNXM9155) + 2 H2O (WATER)
Mass and charge balanced.
Compounds:
- iodide (MNXM1371248; chebi:16382), I, charge -1, SMILES [I-]
- H(+) (MNXM1; mnx:PROTON), H, charge 1, SMILES [H+]
- H2O2 (MNXM732620; chebi:16240), H2O2, charge 0, SMILES [H]OO[H]
- 3-iodo-L-tyrosine residue (MNXM9156; chebi:90870), C9H8INO2*2, charge 0, SMILES [*]N[C@@H](CC1=CC=C(O)C(I)=C1)C([*])=O
- 3,5-diiodo-L-tyrosine residue (MNXM9155; chebi:90871), C9H7I2NO2*2, charge 0, SMILES [*]N[C@@H](CC1=CC(I)=C(O)C(I)=C1)C([*])=O
- H2O (WATER; mnx:WATER), H2O, charge 0, SMILES [H]O[H]
EC numbers: 1.11.1.8 (iodide peroxidase)

The same reaction in each source database:
- MetaCyc RXN-10469: a [thyroglobulin]-3-iodotyrosine + iodide + hydrogen peroxide + H+ => a [thyroglobulin]-3,5-diiodotyrosine + 2 H2O
- ModelSEED rxn20942 (RXN-10469.c): H2O2 + H+ + I- + Thyroglobulin-3-iodotyrosines = 2 H2O + Thyroglobulin-3-5-diiodotyrosines
- ModelSEED rxn20943 (RXN-10469.v): H2O2 + H+ + I- + Thyroglobulin-3-iodotyrosines = 2 H2O + Thyroglobulin-3-5-diiodotyrosines
